Ortholog: nickel transport system permease protein
KEGG ortholog K15586
Symbol: nikC, cntC

## Pathways
ABC transporters (map02010)

## Functional classification
KEGG Orthology (KO) > Brite Hierarchies > Protein families: signaling and cellular processes > Transporters
Transporters > ABC transporters, prokaryotic type > Peptide and nickel transporters > Nickel transporter

## Genes in model organisms
Escherichia coli K-12 MG1655: nikC

## Cross-references
COG: COG1173
TC: 3.A.1.5.3 3.A.1.5.33 3.A.1.5.40 3.A.1.5.43

## References
Navarro C et al. The nik operon of Escherichia coli encodes a periplasmic binding-protein-dependent transport system for nickel. Mol Microbiol 9:1181-91 (1993) PMID:7934931
Ghssein G et al. Biosynthesis of a broad-spectrum nicotianamine-like metallophore in Staphylococcus aureus. Science 352:1105-9 (2016) doi:10.1126/science.aaf1018
